Cardiac mitochondrion model: Transport
Organism: Homo sapiens
21 reactions.
The model file names no subsystems; reactions are grouped by the subsystem or pathway that their identifiers have in BiGG, VMH, KEGG or MetaCyc, so a group may be only a fragment of its pathway.

1. 12DGRt1
   12dgr_m(e) [extracellular space] → 12dgr_m(c) [cytosol]

2. ARACHDt
   Arachidonic acid [extracellular space] → Arachidonic acid [cytosol]

3. C182CRNt
   ocdycrn(c) [cytosol] → ocdycrn(m) [mitochondrion]

4. COAt
   CoA [extracellular space] ⇌ CoA [cytosol]

5. COAtm
   CoA [cytosol] ⇌ CoA [mitochondrion]

6. CRVNCt
   Cervonic acid, C22:6 n-3 [extracellular space] → Cervonic acid, C22:6 n-3 [cytosol]

7. CYOR-u10m
   2 Ferricytochrome c [mitochondrion] + 2 H+ [mitochondrion] + Ubiquinol-10 [mitochondrion] → 4 H+ [cytosol] + 2 Ferrocytochrome C [mitochondrion] + Ubiquinone-10 [mitochondrion]

8. DNC1C
   CDP C9H12N3O11P2 [cytosol] + ATP C10H12N5O13P3 [mitochondrion] ⇌ ATP C10H12N5O13P3 [cytosol] + CDP C9H12N3O11P2 [mitochondrion]

9. DNC1G
   GDP C10H12N5O11P2 [cytosol] + ATP C10H12N5O13P3 [mitochondrion] ⇌ ATP C10H12N5O13P3 [cytosol] + GDP C10H12N5O11P2 [mitochondrion]

10. DNC1U
   UDP C9H11N2O12P2 [cytosol] + ATP C10H12N5O13P3 [mitochondrion] ⇌ ATP C10H12N5O13P3 [cytosol] + UDP C9H11N2O12P2 [mitochondrion]

11. FE2t1
   Fe2+ [extracellular space] → Fe2+ [cytosol]

12. L glutamate transport via proton symport  reversible
   glu-L(e) [extracellular space] + H+ [extracellular space] ⇌ glu-L(c) [cytosol] + H+ [cytosol]

13. GLYC3Pt1
   Glycerol 3-phosphate [extracellular space] → Glycerol 3-phosphate [cytosol]

14. GLYCt1
   Glycerol [extracellular space] → Glycerol [cytosol]

15. GTPtm
   GDP C10H12N5O11P2 [cytosol] + GTP C10H12N5O14P3 [mitochondrion] → GTP C10H12N5O14P3 [cytosol] + GDP C10H12N5O11P2 [mitochondrion]

16. L-LACt2r
   H+ [extracellular space] + lac-L(e) [extracellular space] ⇌ H+ [cytosol] + lac-L(c) [cytosol]

17. NADH2-u10m
   5 H+ [mitochondrion] + NADH [mitochondrion] + Ubiquinone-10 [mitochondrion] → 4 H+ [cytosol] + NAD+ [mitochondrion] + Ubiquinol-10 [mitochondrion]

18. PCtm
   pc_m(c) [cytosol] → pc_m(m) [mitochondrion]

19. PSt
   ps_m(e) [extracellular space] ⇌ ps_m(c) [cytosol]

20. PStm
   ps_m(c) [cytosol] → ps_m(m) [mitochondrion]

21. SUCCt2m
   Succinate [cytosol] + Phosphate [mitochondrion] ⇌ Phosphate [cytosol] + Succinate [mitochondrion]